Thiamine diphosphate biosynthesis in Gluconobacter oxydans (strain 621H) (Gluconobacter suboxydans)

Class: Cofactor biosynthesis

Member: Phosphomethylpyrimidine synthase, gene thiC (GOX2225), UniProt Q5FNT7, EC 4.1.99.17
  5-amino-1-(5-phospho-beta-D-ribosyl)imidazole + S-adenosyl-L-methionine = 4-amino-2-methyl-5-(phosphooxymethyl)pyrimidine + CO + 5'-deoxyadenosine + formate + L-methionine + 3 H(+) [RHEA:24840]
  Cofactors: [4Fe-4S] cluster
  Function: Catalyzes the synthesis of the hydroxymethylpyrimidine phosphate (HMP-P) moiety of thiamine from aminoimidazole ribotide (AIR) in a radical S-adenosyl-L-methionine (SAM)-dependent reaction.
  Evidence for the pathway: by sequence model
Member: Thiazole synthase, gene thiG (GOX2227), UniProt Q5FNT5, EC 2.8.1.10
  [ThiS sulfur-carrier protein]-C-terminal-Gly-aminoethanethioate + 2-iminoacetate + 1-deoxy-D-xylulose 5-phosphate = [ThiS sulfur-carrier protein]-C-terminal Gly-Gly + 2-[(2R,5Z)-2-carboxy-4-methylthiazol-5(2H)-ylidene]ethyl phosphate + 2 H2O + H(+) [RHEA:26297]
  Location: Cytoplasm
  Evidence for the pathway: by sequence model
